Ecsit complex (Ecsit2, Smad1), Bmp4 treated
Mus musculus, CORUM

Ecsit is a cytosolic adaptor protein essential for inflammatory response and embryonic development via the Toll-like and BMP (bone morphogenetic protein) signal transduction pathways, respectively. The authors focused on Ecsit2 because it is the only Ecsit isoform expressed in P19 cells. Ecsit2 could be coprecipitated with Smad4 from both treated and untreated cells, while Smad1 coprecipitated with Ecsit2 only after Bmp4 treatment. It seems that association of Ecsit2 with Smad1 is dependent on phosphorylation of Smad1 by ligand-activated Bmpr1a.

Functions: BMP signaling pathway
Cell line: Bmp-responsive P19 cells
Purification: anti bait coimmunoprecipitation
Reference: PMID 14633973

Subunits (2):
- Ecsit (ECSIT signalling integrator): Evolutionarily conserved signaling intermediate in Toll pathway, mitochondrial
- Smad1 (SMAD family member 1): Mothers against decapentaplegic homolog 1
